Network: Transport of glutamate, EAAT
KEGG network element N01884, Homo sapiens
Type: Reference

Definition
Glutamate(extracellular) -- EAAT -> Glutamate(cyto)

Steps
(1) Glutamate(extracellular) (L-Glutamate) is converted or moved to Glutamate(cyto) (L-Glutamate) by EAAT (SLC1A3, SLC1A2, SLC1A1, SLC1A6, SLC1A7).

Metabolites
  L-Glutamate (C00025)

Genes
  SLC1A3; solute carrier family 1 member 3 (GeneID 6507)
  SLC1A2; solute carrier family 1 member 2 (GeneID 6506)
  SLC1A1; solute carrier family 1 member 1 (GeneID 6505)
  SLC1A6; solute carrier family 1 member 6 (GeneID 6511)
  SLC1A7; solute carrier family 1 member 7 (GeneID 6512)

Network maps
  Neuroactive ligand signaling (nt06544)

Pathways
  Glutamatergic synapse (hsa04724)
  Neuroactive ligand signaling (hsa04082)

References
  Malik AR and Willnow TE. Excitatory Amino Acid Transporters in Physiology and Disorders of the Central Nervous System. Int J Mol Sci 20:ijms20225671 (2019) doi:10.3390/ijms20225671
  Gass JT and Olive MF. Glutamatergic substrates of drug addiction and alcoholism. Biochem Pharmacol 75:218-65 (2008) doi:10.1016/j.bcp.2007.06.039
  Pagonabarraga J et al. The role of glutamatergic neurotransmission in the motor and non-motor symptoms in Parkinson's disease: Clinical cases and a review of the literature. J Clin Neurosci 90:178-183 (2021) doi:10.1016/j.jocn.2021.05.056
